A KEGG ortholog group

[Functional classification]
* KEGG Orthology (KO) > Not Included in Pathway or Brite > Poorly characterized > Function unknown

This ortholog is uncharacterized protein.
KEGG ortholog K09386

[Cross-references]
* COG: COG3427
